Pathway figure: Proposed signaling pathways underlying the BK channel downregulation through E3 ubiquitin ligases in coronary smooth muscle cells
Paper: BK Channel Dysfunction in Diabetic Coronary Artery: Role of the E3 Ubiquitin Ligases. Ling-ling Qian, et al. Front Physiol. 2020;11:453. PMC7274077, F2

Caption: Proposed signaling pathways underlying the BK channel downregulation through E3 ubiquitin ligases in coronary smooth muscle cells. In diabetes, increased PKC stimulation overproduced ROS, which inhibits the PI3k/Akt pathway. Decreased Akt phosphorylation suppresses FOXO-3a and then upregulates FBXO expression. Nrf2 is downregulated in diabetic coronary smooth muscle cells. Decreased Nrf2 upregulates NF-κB and MuRF1. FBXO and MuRF1 are muscle-specific E3 ubiquitin ligases, which enhance the ubiquitination and the degradation of the BK β1-subunit. The coronary vasoconstriction in diabetes is increased due to the impaired BK channel expression and function. PKC, protein kinase C; ROS, reactive oxygen species; PI3k, phosphatidylinositide 3-kinases; FOXO-3a, the forkhead box O family transcription factor-3a; FBXO, F-box protein; Nrf2, nuclear factor E2-related factor 2; NF-κB, nuclear factor kappa B; MuRF1, muscle RING finger protein 1.
